Relations of Homo sapiens EIF3J-DT in Comparative Toxicogenomics Database, through Pathway Commons
Pathway Commons computed the links between genes from records about chemicals. Many just mean that two genes share a chemical or a treatment in the cited papers.

EIF3J-DT has its expression controlled by NOG [PMID 27188386].
EIF3J-DT is affected by acrylamide [PMID 32763439]; cisplatin [PMID 27392435]; dorsomorphin [PMID 27188386]; phenylmercury acetate [PMID 26272509, 27188386]; trichostatin A [PMID 26272509, 27188386]; valproic acid [PMID 24935251, 25192806, 25979313, 26272509, 27188386, 28001369].